somatostatin
Organism: Homo sapiens
Source: HGNC, functional category of intercellular communication
Parent category: receptor

Members (5):
- SSTR1, SSTR2, SSTR3, SSTR4, SSTR5